LRRC23: innate immunity interactions
Curated in InnateDB. Organism: Homo sapiens.

TGFB1 physically associates with LRRC32 (physical association). anti bait coimmunoprecipitation, induced T-regulatory cell, peripheral blood, PMID 19651619